Pathway figure: Yellow Twig (Nauclea orientalis) from Thailand: Strictosamide as the Key Alkaloid of This Plant Species
Paper: Yellow Twig (Nauclea orientalis) from Thailand: Strictosamide as the Key Alkaloid of This Plant Species. Weerasak Songoen, et al. Molecules. 2022 Aug;27(16):5176. PMC9414341, F5

Caption: A possible biosynthetic pathway starting from tryptamine and secologanin leads on the one hand in a Pictet Spengler reaction to strictosidine, which is not accumulated in the plant (step b) and then quantitatively converted in step c to accumulated strictosamide (1). Alternative to step a, an oxidation of position 2 in tryptamine can lead to the biosynthesis of paratunamide C (8), which can subsequently react further to nauclealomide B (6) and nauclealomide C (7) as described by []. Furthermore, starting from strictosamide (1), on the other hand, epi-pumiloside (5) (step d) and subsequently 10-hydroxy epi-pumiloside (4) can arise according to []. A comparable oxidation of 1 leads to 10-hydroxy strictosamide (2) as well as to the epimeric 10-hydroxy vincoside lactam (3) in step f. The other alkaloids can be formed by deglucosylation. In this pathway, compound 1a is probable intermediate within step f, which is, however, not accumulated due to its reactivity. In the isolated secondary follow-up products 9 to 13 have a pyridine moiety present, which maybe formed in a cyclization, likely similar to those in the Kröhnke reaction []. In particular, structural variations can be seen in the bonds C-3—C-14 and C-18—C-19, which can result from dehydrogenation (step h) and addition of H2O (step g). Possible epimerization leading to inversion at position 3, hence leading to the stereochemistry of compounds 3, 4, and 5, which is discussed in .
